Pathway: 3-deoxy-D-manno-octulosonate biosynthesis
Organism: Brucella abortus biovar 1 (strain 9-941)

Class: Carbohydrate biosynthesis

Sub-pathway: 3-deoxy-D-manno-octulosonate from D-ribulose 5-phosphate
Step 2 of 3: 2-dehydro-3-deoxyphosphooctonate aldolase, gene kdsA (BruAb1_1139), UniProt Q57D06, EC 2.5.1.55
  D-arabinose 5-phosphate + phosphoenolpyruvate + H2O = 3-deoxy-alpha-D-manno-2-octulosonate-8-phosphate + phosphate [RHEA:14053]
  Location: Cytoplasm
  Evidence for the pathway: by sequence model
